Organism: Syntrophomonas wolfei subsp. wolfei (strain DSM 2245B / Goettingen)

Sub-pathway: pyruvate from D-glyceraldehyde 3-phosphate
Step 4 of 5: Enolase, gene eno (Swol_0276), UniProt Q0B080, EC 4.2.1.11
  (2R)-2-phosphoglycerate = phosphoenolpyruvate + H2O [RHEA:10164]
  Cofactors: Mg(2+)
  Location: Cytoplasm. Secreted. Cell surface
  Function: Catalyzes the reversible conversion of 2-phosphoglycerate (2-PG) into phosphoenolpyruvate (PEP). It is essential for the degradation of carbohydrates via glycolysis.
  Evidence for the pathway: by sequence model

Pathway: glycolysis (carbohydrate degradation) in Syntrophomonas wolfei subsp. wolfei (strain DSM 2245B / Goettingen).
